3-deazaadenosine
Oryctolagus cuniculus, Comparative Toxicogenomics Database, MeSH C018258

3-deazaadenosine results in decreased activity of protein:
- GNMT (PMID 15181470)
